Oocytes orchestrate protein prenylation for mitochondrial function through selective inactivation of cholesterol biosynthesis in murine species
Oocytes orchestrate protein prenylation for mitochondrial function through selective inactivation of cholesterol biosynthesis in murine species. Yongjuan Sang, et al. J Biol Chem. 2023 Oct;299(10):105183. PMC10534227, F7

Protein prenylation in growing oocytes affects offspring outcomes. The Mevalonate pathway is a core metabolic pathway for cellular processes including producing cholesterol and isoprenoid metabolites. Oocytes MVA pathway supports bypass isoprenoid synthesis rather than cholesterol biosynthesis during oocyte maturation. Ggps1, the branch point enzyme of the mevalonate pathway to synthesize isoprenoid metabolite GGPP from FPP, regulates oocytes maturation by enhancing the geranylgeranylation of protein that is critical for mitochondrial homeostasis and then affects developmental competence. FPP, farnesyl pyrophosphate; GGPP, geranylgeranyl pyrophosphate; MVA, mevalonate.
